Gabexate (INN)
KEGG drug D08004

Properties
Formula: C16H23N3O4
Exact mass: 321.1689
Mol weight: 321.37

Efficacy
Anticoagulant, Proteolytic enzyme inhibitor

Targets
KLKB1
KLK

Pathways of the targets
Complement and coagulation cascades (hsa04610)

Class
Blood modifier agent
DG01950  Antithrombotic agent

Classification
Drug groups > Blood modifier agent > DG01950  Antithrombotic agent > DG01400  Gabexate
Target-based classification of drugs > Peptidases and inhibitors > Serine peptidases > Chymotrypsin family > KLK
Target-based classification of drugs > Peptidases and inhibitors > Serine peptidases > Chymotrypsin family > KLKB1

Comment
Chemical structure group: DG01400
Product (DG01400): D01672<JP>

Cross-references
CAS: 39492-01-8
PubChem: 96024697
LigandBox: D08004
NIKKAJI: J22.697A
